# ecgonone synthase
KEGG ortholog K25581
Symbol: CYP82M3
EC: 1.14.14.194

## Reactions catalysed
4-(1-Methyl-2-pyrrolidinyl)-3-oxobutanoate + [Reduced NADPH---hemoprotein reductase] + Oxygen <=> Ecgonone + [Oxidized NADPH---hemoprotein reductase] + 2 H2O (R13546)
4-(1-Methyl-2-pyrrolidinyl)-3-oxobutanoate <=> Tropinone (R06733)

## Pathways
Tropane, piperidine and pyridine alkaloid biosynthesis (map00960)
Metabolic pathways (map01100)
Biosynthesis of secondary metabolites (map01110)

## Functional classification
KEGG Orthology (KO) > Brite Hierarchies > Protein families: metabolism > Cytochrome P450
Enzymes > 1. Oxidoreductases > 1.14  Acting on paired donors, with incorporation or reduction of molecular oxygen > 1.14.14  With reduced flavin or flavoprotein as one donor, and incorporation of one atom of oxygen into the other donor > 1.14.14.194  ecgonone synthase
Cytochrome P450 > Cytochrome P450, plant type > CYP82 family

## References
Bedewitz MA et al. Tropinone synthesis via an atypical polyketide synthase and P450-mediated cyclization. Nat Commun 9:5281 (2018) doi:10.1038/s41467-018-07671-3
Wang YJ et al. Genomic and structural basis for evolution of tropane alkaloid biosynthesis. Proc Natl Acad Sci U S A 120:e2302448120 (2023) doi:10.1073/pnas.2302448120
